Pictorial representation of the signaling pathway activated by VLA-5 binding to fibronectin
Eviction from the sanctuary: development of targeted therapy against cell adhesion molecules in acute lymphoblastic leukemia. Sonali P. Barwe, et al. Semin Oncol. ;44(2):101-112. PMC5657583, F6

Pictorial representation of the signaling pathway activated by VLA-5 binding to fibronectin. This interaction mediates the binding of scaffolding protein RACK1 to VLA-5 which recruits protein phosphatase PP2A. PP2A dephosphorylates GSK-3β on Ser 9 resulting in its activation. Activated GSK-3β signals via MAPK pathway to induce chemoresistance.

Automatic matches of the figure's words to Homo sapiens gene names (unchecked): PIK3R4, PIK3CD, PIK3CG, PIK3CA, PIK3CB, MAPK13, MAPK12, PIK3R6, MAPK10, MAPK9, MAPK3, PIK3R3, PIK3R5, MAPK8, MAPK11, MAPK1, GSK3B, RACK1, MAPK14
